Curated chemical-gene interactions, Comparative Toxicogenomics Database
Organism: Caenorhabditis elegans

Effects on cell and tissue processes:
- the compound inhibits the reaction [APP protein modified form results in increased positive regulation of plasma membrane repair], in Intestines (PMID 30497524)

Compound: PD 150606 (MeSH C100442)
